Bilirubin: A Promising Therapy for Parkinson’s Disease
Bilirubin: A Promising Therapy for Parkinson’s Disease. Sri Jayanti, et al. Int J Mol Sci. 2021 Jun;22(12):6223. PMC8228391, F1

Involved mechanism in pathogenesis of Parkinson’s disease. Multiple mechanisms known to be involved in the pathogenesis of dopaminergic neuron loss including oxidative stress, neuroinflammation, α-synuclein misfolding and aggregation, and genetic influence. Abbreviation: ALP, autophagy lysosomal pathway; UPS, ubiquitin proteasome system; iNOS, inducible nitric oxide synthase; COX, cyclooxygenase; TNF-α, tumor necrosis factor-α; IFN-γ, interferon-γ; IL, interleukin -6 and -1β; DJ1, Daisuke-Junko-1; Pink1, acid protein phosphatase and tensin homolog (PTEN)-induced kinase 1; ATP13A2, ATPase type 13A2; MAPT, microtubule-associated protein tau; GBA, glucocerebrosidase; SNCA, α-synuclei; LRRK2, Leucine-rich repeat kinase 2; SMPD1, acid-sphingomyelinase; SCARB2, scavenger receptor class B member 2.

Automatic matches of the figure's words to Homo sapiens gene names (unchecked): CD4, ATP13A2, LRRK2, PINK1, SCARB2, SMPD1, SNCA, TNF
